coiled-coil domain-containing protein 50
KEGG ortholog K25949
Symbol: CCDC50

## Diseases
* Deafness, autosomal dominant (H00604)

## Functional classification
* KEGG Orthology (KO) > Brite Hierarchies > Protein families: genetic information processing > Membrane trafficking
* Membrane trafficking > Autophagy > Other autophagy associated proteins > Others

## Genes in model organisms
* Homo sapiens (human): CCDC50
* Mus musculus (house mouse): Ccdc50
* Drosophila melanogaster (fruit fly): CG10283
* Rattus norvegicus (rat): Ccdc50
* Danio rerio (zebrafish): ccdc187, ccdc50b, ccdc50a

## References
* Vazza G et al. Identification and characterization of C3orf6, a new conserved human gene mapping to chromosome 3q28. Gene 314:113-20 (2003) doi:10.1016/s0378-1119(03)00710-8
